Possible Homo sapiens genes, matched automatically to the figure's text: PORCN, CTNNB1, APC
Possible Mus musculus genes, matched automatically to the figure's text: Porcn, Wnt1, Ctnnb1, Apc

Caption: Chemotherapeutic interventions targeting the components of the Wnt signaling pathway. Drugs leading to the activation of the Wnt response inhibitors and repression of the Wnt response activators are being used as therapeutic agents for cancer therapy (or are under clinical trials). Wnt1 monoclonal antibody (MAb), Vantictumab and Ipafricept target the upstream regulators of the Wnt pathway. WNT974 blocks PORCN which prevents processing of Wnt ligands. IWR-1 and XAV939 act by activating AXIN, thereby stabilizing the Wnt destruction complex. PRI-724 acts by inhibiting the interaction of β-catenin with CBP/p300. PKF115-584, CGPO49090, PKF222-815, iCRT3, iCRT5, and iCRT14 act by inhibiting interaction of β-catenin with TCF/LEF.
Paper: Epigenetic Regulation of the Wnt/β-Catenin Signaling Pathway in Cancer. Ankita Sharma, et al. Front Genet. 2021;12:681053. PMC8450413, F5
Pathway figure: Epigenetic Regulation of the Wnt/Beta-Catenin Signaling Pathway in Cancer
